erbstatin
Bos taurus, Comparative Toxicogenomics Database, MeSH C048212

Interactions in context:
- erbstatin inhibits the reaction [3,3',4,5'-tetrahydroxystilbene results in increased expression of HMOX1 protein] (PMID 16243536)
